NHERF1 (solute carrier family 9 (sodium/hydrogen exchanger), member 3 regulator 1)
Signalling relations curated in SPIKE. Organism: Homo sapiens.

- Interacts with: MSN (Y2H) [PMID 17145710]; OPRK1 [PMID 12004055]; EZR [PMID 11285285]; PLCB3 [PMID 11285285]; CLCN3 (Y2H) [PMID 12471024, 17145710]; NF2 (Y2H) [PMID 15467741]; PDGFRB [PMID 11046132]; TBC1D10A [PMID 11285285]; P2RY2 [PMID 9671706]; HSD3B1 (Y2H) [PMID 9430655]; P2RY1 [PMID 9671706]; CAPN6 [PMID 11285285]; YES1 [PMID 10562288]; YAP1 [PMID 10562288]; ARHGAP17 [PMID 11285285]; ADRB2 [PMID 9671706]; PAG1 (Y2H) [PMID 11684085]; PTEN [PMID 16456542]; CFTR (Y2H) [PMID 9671706, 12471024, 17145710]